A drug

Properties
Formula: C30H25F10NO3
Exact mass: 637.1675
Mol weight: 637.51

Efficacy
Anti-atherosclerotic, Cholesteryl ester transfer protein inhibitor

Targets
CETP

Name of this drug: Anacetrapib (JAN/USAN)
KEGG drug D08855

Classification
Target-based classification of drugs > Transporters > Other transporters > Channels and pores (TC:1) > CETP

Comment
Treatment of atherosclerosis

Cross-references
CAS: 875446-37-0
PubChem: 96025538
LigandBox: D08855
NIKKAJI: J2.620.043A
